Proposed anisomycin biosynthetic pathway
Biosynthesis of the pyrrolidine protein synthesis inhibitor anisomycin involves novel gene ensemble and cryptic biosynthetic steps. Xiaoqing Zheng, et al. Proc Natl Acad Sci U S A. 2017 Apr 18;114(16):4135-4140. PMC5402462, F5
